Relations of Homo sapiens SMLR1 in Comparative Toxicogenomics Database, through Pathway Commons

SMLR1 is affected by 2,3,7,8-tetrachlorodibenzodioxine [PMID 26238291, 32109520]; aldehyde [PMID 25014914]; benzo[a]pyrene [PMID 26238291, 27901495, 32234424]; bisphenol A [PMID 30903817]; butanal [PMID 26079696]; dicrotophos [PMID 28302478]; formaldehyde [PMID 27905399]; paracetamol [PMID 29067470]; pentanal [PMID 26079696]; perfluorononanoic acid [PMID 32588087]; propanal [PMID 26079696]; silicon dioxide [PMID 25895662]; sodium arsenite [PMID 29301061, 37682722]; tris(2-butoxyethyl) phosphate [PMID 29024780]; urethane [PMID 28818685].